MNXR147504: phospholipase C

Reaction: phosphatidylethanolamine (MNXM115) + H2O (WATER) = phosphoethanolamine (MNXM187) + H(+) (MNXM1) + 1,2-Diacyl-sn-glycerol (MNXM738563)
Mass and charge balanced.
Compounds:
- phosphatidylethanolamine (MNXM115; chebi:16038), C7H12NO8P*2, charge 0, SMILES [*]C(=O)OCC(COP(=O)(O)OCCN)OC([*])=O
- H2O (WATER; mnx:WATER), H2O, charge 0, SMILES [H]O[H]
- phosphoethanolamine (MNXM187; chebi:58190), C2H7NO4P, charge -1, SMILES [NH3+]CCOP(=O)([O-])[O-]
- H(+) (MNXM1; mnx:PROTON), H, charge 1, SMILES [H+]
- 1,2-Diacyl-sn-glycerol (MNXM738563; sabiorkM:2130), C5H6O5*2, charge 0, SMILES [*]C(=O)OCC(CO)OC([*])=O
EC numbers: 3.1.4.3 (phospholipase C)

The same reaction in each source database:
- SABIO-RK 2069: H2O + Phosphatidylethanolamine = Ethanolamine phosphate + 1,2-Diacyl-sn-glycerol
